Pathway figure: Ferroptosis by Amino Acid Metabolism in Cancer
Paper: Regulation of Ferroptosis by Amino Acid Metabolism in Cancer. Jian Yang, et al. Int J Biol Sci. 2022;18(4):1695-1705. PMC8898355, F1
Candidate Homo sapiens genes, from OCR of the figure and alias matching: HEY, CBS, NFS1, FES, GPX4, MTOR
Candidate Mus musculus genes, from OCR of the figure and alias matching: Cbs, H2-S, gs, Gs, Nfs1, Fes, Gpx4, Mtor

Caption: The regulation of cysteine metabolism in ferroptosis. Cysteine regulates ferroptosis through multiple pathways. In the H2S oxidation pathway, cysteine can be degraded into compounds which are used to synthesize fatty acids. PUFAs that undergo lipid peroxidation are involved in ferroptosis. The continuous supply of Fe-S clusters by mitochondrial NFS1 stopped the iron-starvation response. GCL can catalyze cysteine to form the antioxidant GSH. CDO, which catalyzes the conversion of cysteine to taurine, can compete with GCL for cysteine, thereby limiting GSH synthesis and promoting ROS. In addition, Cyst(e)ine could regulate ferroptosis independently of GSH by activating Rag-mTORC1-4EBPs signaling axis and promoting GPX4 protein synthesis. Abbreviations: system Xc-: cystine-glutamate antiporter transport system; ASCT1: solute carrier family 1A4 transporter: EAAT3: excitatory amino acid transporter 3; Glu: glutamate; Ser: serine; Gly: glycine; Hcy: homocysteine; PUFA: polyunsaturated fatty acid; GSH: glutathione; Fe-S: iron-sulfur; NFS1: cysteine desulfurase; GPX4: glutathione peroxidase 4; H2S: gasotransmitter hydrogen sulfide; ROS: reactive oxygen species; GCL: glutamate-cysteine ligase; CDO: cysteine dioxygenase; CBS: cystathionine β-synthase; CSE: cystathionine γ-lyase; GS: glutathione synthase; γ-GC: γ-glutamyl-cysteine; CSA: cysteine sulfinate.
